# SCO2508 regulon

Organism: Streptomyces coelicolor A3(2)
Source: Abasy Atlas

Repressed targets (8):
- SCO0475: strong evidence
- rpmF2 (SCO0436): strong evidence
- SCO7682: strong evidence
- SCO7676: strong evidence
- SCO2505, ABC-transporter metal-binding lipoprotein: strong evidence
- rpmG1 (SCO3428): weak evidence
- rpmB2 (SCO3429): strong evidence
- rpmG2 (SCO4635): weak evidence

Targets with no stated sign (8):
- rpmF1 (SCO5571): weak evidence
- rpmB1 (SCO5564): weak evidence
- SCO2507, metal transport ABC transporter: weak evidence
- SCO2506, metal transport ABC transporter: weak evidence
- rpmG3 (SCO0570): weak evidence
- SCO2508, metal uptake regulation protein: weak evidence
- rpsN (SCO3430): weak evidence
- rpmE2-1 (SCO1150): weak evidence
